# Ascorbate and aldarate metabolism
Organism: Homo sapiens
Source: KEGG-PC, pathway

Members (5):
1. ALDH3A2, MIOX, Q5DT02, RGN, UGDH